Ortholog: chalcone isomerase
KEGG ortholog K01859
EC: 5.5.1.6

## Reactions catalysed
- Naringenin <=> Naringenin chalcone (R02446)
- Isoliquiritigenin <=> Liquiritigenin (R06556)
- Pinocembrin chalcone <=> Pinocembrin (R07990)
- Butein <=> Butin (R07995)

## Pathways
- Flavonoid biosynthesis (map00941)
- Metabolic pathways (map01100)
- Biosynthesis of secondary metabolites (map01110)

## Modules
- Flavanone biosynthesis, phenylalanine => naringenin (M00137)
- Flavanone biosynthesis, p-coumaroyl-CoA => liquiritigenin (M00940)

## Functional classification
- Enzymes > 5. Isomerases > 5.5  Intramolecular lyases > 5.5.1  Intramolecular lyases (only sub-subclass identified to date) > 5.5.1.6  chalcone isomerase

## Genes in model organisms
- Arabidopsis thaliana (thale cress): TT5, CHIL, AT5G66220
- Oryza sativa japonica (Japanese rice): cfi, 4349607, 4351321

## Cross-references
- GO: 0045430

## References
- Shirley BW et al. Effects of ionizing radiation on a plant genome: analysis of two Arabidopsis transparent testa mutations. Plant Cell 4:333-47 (1992) PMID:1354004
